GSK-3 signalling in heart
Inhibition of GSK-3 to induce cardiomyocyte proliferation: a recipe for in situ cardiac regeneration. Anand Prakash Singh, et al. Cardiovasc Res. 2019 Jan 1;115(1):20-30. PMC6555088, F3

GSK-3 signalling in heart. The salient features of cardiac GSK3 signalling are illustrated in this schematics. The binding of growth factors to their receptors (e.g. Insulin) leads to activation of PI3K/Akt pathway. AKT subsequently phosphorylates GSK-3 and inhibits its activities. GSK-3 plays a key regulatory role in the highly conserved canonical Wnt signalling pathway. GSK-3 mediated phosphorylation of β-catenin leads to its ubiquitination and degradation by the proteasome, preventing target gene expression. In the absence of GSK-3, stabilized β-catenin accumulates and translocates to the nucleus. GSK-3 negatively regulates plethora of signalling molecules, so the consequences of GSK-3 inhibition are activation of these factors, including: (i) TGF-β1-SMAD-3 signalling, (ii) Mitochondrial mPTP pore opening, (iii) NF-AT, hypertrophy regulator, (iv) glycogen synthase, glycogen synthesis regulator, (v) mTORC1, autophagy, and metabolism regulator, (vi) D- and E-type cyclins, cell cycle regulator, (vii) Myc, metabolism, and proliferation regulator. p38 inhibit GSK-3 through an alternative mechanism. GSK-3α regulates AMPK and mTOR, the master regulators of autophagy and metabolism. In the absence of GSK-3α, mTOR is dysregulated leading to impaired autophagy. GSK-3α also regulates the β-adrenergic receptor responsiveness and cAMP production via unknown mechanisms. In addition, GSK-3α directly interacts and phosphorylates cyclin E1 in CMs and its deletion promotes E2F-1 and cyclin E1 recruitment and CM proliferation.

Text mining of the figure suggests these Homo sapiens genes: ILK, SMAD2, SMAD3, SMAD4, APC, SMAD6, RHOA, CTNNB1, SMAD7, PDK1, E2F1, MYC
